MNXR183052: reaction in the MetaNetX namespace

Reaction: UDP-N-acetyl-alpha-D-galactosamine (MNXM1100890) + GM3 (MNXM1371881) = UDP (MNXM1102128) + (Gal)1(GalNAc)1(Glc)1(Neu5Ac)1(Cer)1 (MNXM173988)
Not balanced or not checked.
Compounds:
- UDP-N-acetyl-alpha-D-galactosamine (MNXM1100890; chebi:67138), C17H25N3O17P2, charge -2, SMILES CC(=O)N[C@H]1[C@@H](OP(=O)([O-])OP(=O)([O-])OC[C@H]2O[C@@H](N3C=CC(=O)NC3=O)[C@H](O)[C@@H]2O)O[C@H](CO)[C@H](O)[C@@H]1O
- GM3 (MNXM1371881; seedM:cpd12599), C42H72N2O21*, charge -1, SMILES [*]C(=O)N[C@@H](CO[C@@H]1O[C@H](CO)[C@@H](O[C@@H]2O[C@H](CO)[C@H](O)[C@H](O[C@]3(C(=O)[O-])C[C@H](O)[C@@H](NC(C)=O)[C@H]([C@H](O)[C@H](O)CO)O3)[C@H]2O)[C@H](O)[C@H]1O)[C@H](O)/C=C/CCCCCCCCCCCCC
- UDP (MNXM1102128; chebi:58223), C9H11N2O12P2, charge -3, SMILES O=C1C=CN([C@@H]2O[C@H](COP(=O)([O-])OP(=O)([O-])[O-])[C@@H](O)[C@H]2O)C(=O)N1
- (Gal)1(GalNAc)1(Glc)1(Neu5Ac)1(Cer)1 (MNXM173988; seedM:cpd21620)

The same reaction in each source database:
- ModelSEED rxn39585: UDP-N-acetyl-D-galactosamine + GM3 = UDP + (Gal)1(GalNAc)1(Glc)1(Neu5Ac)1(Cer)1
